Glyoxylate and dicarboxylate metabolism in Homo sapiens
Subsystem of Recon3D flux-consistent model, a genome-scale metabolic model of Homo sapiens, version 3.01. It holds 14 reactions and 29 genes.

1. Glycolate Dehydrogenase (NADP) (GLYCLTDy), EC 1.1.1.79
   Proton + Nicotinamide Adenine Dinucleotide Phosphate - Reduced + Glyoxylate => Nicotinamide Adenine Dinucleotide Phosphate + Glycolate  (cytosol)
   Genes: GRHPR
   Evidence: PMID 1252411, 15240345, 2689175

2. Glycolate Dehydrogenase (NADP), Mitochondrial (GLYCLTDym), EC 1.1.1.79
   Proton + Nicotinamide Adenine Dinucleotide Phosphate - Reduced + Glyoxylate => Nicotinamide Adenine Dinucleotide Phosphate + Glycolate  (mitochondrion)
   Evidence: PMID 1252411, 15240345, 15849464

3. Glycolate Oxidase, Peroxisome (GLYCTO1p), EC 1.1.3.15
   Oxygen + Glycolate => Hydrogen Peroxide + Glyoxylate  (peroxisome)
   Genes: HAO2 or HAO1 or HAO2
   Evidence: PMID 10777549, 4705431, 9038835

4. Glyoxylate Oxidase, Peroxisomal (GLXO2p), EC 1.1.3.15
   Oxygen + Water + Glyoxylate => Proton + Hydrogen Peroxide + Oxalate  (peroxisome)
   Genes: HAO1 or HAO2 or HAO2
   Evidence: PMID 10777549, 4705431, 9038835

5. Hydroxypyruvate Decarboxylase (HPYRDC), EC 4.1.1.40
   Proton + 3-Hydroxypyruvate => Carbon Dioxide + Glycolaldehyde  (cytosol)
   Evidence: PMID 3778681

6. D-Fructose 1-Phosphate D-Glyceraldehyde-3-Phosphate-Lyase (FBA4), EC 4.1.2.13
   D-Xylulose 1-Phosphate <=> Dihydroxyacetone Phosphate + Glycolaldehyde  (cytosol)
   Genes: ALDOA or ALDOB or ALDOA or ALDOC or ALDOA
   Evidence: PMID 2996495, 6284103, 6298387

7. Glycolaldehyde Dehydrogenase (GCALDD), EC 1.2.1.21
   Water + Nicotinamide Adenine Dinucleotide + Glycolaldehyde => 2 Proton + Nicotinamide Adenine Dinucleotide - Reduced + Glycolate  (cytosol)
   Genes: ALDH3A1 or ALDH9A1 or ALDH1A2 or ALDH3A2 or ALDH3B2 or ALDH1A2 or ALDH3B1 or ALDH1A1 or ALDH1A2 or ALDH7A1 or ALDH1A3
   Evidence: PMID 11434452

8. Hydroxypyruvate Decarboxylase, Mitochondria (HPYRDCm), EC 4.1.1.40
   Proton + 3-Hydroxypyruvate => Carbon Dioxide + Glycolaldehyde  (mitochondrion)
   Evidence: PMID 3778681

9. Glycolaldehyde Dehydrogenase, Mitochondrial (GCALDDm), EC 1.2.1.3
   Water + Nicotinamide Adenine Dinucleotide + Glycolaldehyde => 2 Proton + Nicotinamide Adenine Dinucleotide - Reduced + Glycolate  (mitochondrion)
   Genes: ALDH6A1 or ALDH5A1 or ALDH4A1 or ALDH18A1 or ALDH2 or ALDH5A1 or ALDH1B1 or ALDH4A1
   Evidence: PMID 11434452, 9038835

10. Hydroxypyruvate Reductase (NADH) (HPYRR2x), EC 1.1.1.27
   3 Proton + Nicotinamide Adenine Dinucleotide - Reduced + 2 3-Hydroxypyruvate => Nicotinamide Adenine Dinucleotide + 2 (S)-Glycerate  (cytosol)
   Genes: LDHC or LDHD or LDHB or LDHAL6A or (LDHB and LDHA) or LDHAL6B or LDHA or LDHD or LDHC
   Evidence: PMID 14635115, 5635456

11. Hydroxypyruvate Reductase (NADPH) (HPYRRy), EC 1.1.1.79
   Proton + Nicotinamide Adenine Dinucleotide Phosphate - Reduced + 3-Hydroxypyruvate => Nicotinamide Adenine Dinucleotide Phosphate + D-Glycerate  (cytosol)
   Genes: GRHPR
   Evidence: PMID 2689175, 9038835

12. Glycerate Kinase (GLYCK2), EC 2.7.1.31
   Adenosine Triphosphate + D-Glycerate => Proton + Adenosine Diphosphate + 2-Phospho-D-Glycerate  (cytosol)
   Evidence: PMID 9038835

13. Ketohexokinase (D-Xylulose) (KHK2), EC 2.7.1.3
   Adenosine Triphosphate + D-Xylulose => Proton + Adenosine Diphosphate + D-Xylulose 1-Phosphate  (cytosol)
   Genes: KHK or KHK
   Evidence: PMID 2996495, 6284103, 6298387

14. Glyoxylate Oxidase (GLXO1), EC 1.2.3.5
   Water + Nicotinamide Adenine Dinucleotide + Glyoxylate => 2 Proton + Nicotinamide Adenine Dinucleotide - Reduced + Oxalate  (cytosol)
   Genes: LDHA or UEVLD or (LDHB and LDHA) or LDHD or LDHAL6B or LDHB or LDHAL6A or LDHC or LDHD or LDHC
   Evidence: PMID 12768081, 9038835, 9604807, 9783918